FabT regulon
Leuconostoc mesenteroides subsp. mesenteroides ATCC 8293, RegPrecise 3

Biological process: Fatty acid biosynthesis
Effector: Long-chain acyl-ACP
Regulator family: MarR
Regulator locus tag: LEUM_0308
Regulog: FabT - Lactobacillaceae
Regulator type: Transcription factor
Regulation mode: repressor
Size: 13 genes in 1 operons
Method: comparative genomics reconstruction; positions are relative to the first gene's start codon

Regulated operons:
Operon fabA-fabT-fabH-acpP-fabK-fabD-fabG-fabF-accB-fabZ-accC-accD-accA
  Site: ATTTTGACTATCAGATA at 27 (score 5.5)
  fabA (LEUM_0307): (3R)-hydroxymyristoyl-[acyl carrier protein] dehydratase (EC 4.2.1.-)
  fabT (LEUM_0308): Fatty acid biosynthesis transcriptional regulator FabT, MarR family
  fabH (LEUM_0309): 3-oxoacyl-[acyl-carrier-protein] synthase, KASIII (EC 2.3.1.41)
  acpP (LEUM_0310): Acyl carrier protein
  fabK (LEUM_0311): Enoyl-[acyl-carrier-protein] reductase [FMN] (EC 1.3.1.9)
  fabD (LEUM_0312): Malonyl CoA-acyl carrier protein transacylase (EC 2.3.1.39)
  fabG (LEUM_0313): 3-oxoacyl-[acyl-carrier protein] reductase (EC 1.1.1.100)
  fabF (LEUM_0314): 3-oxoacyl-(acyl-carrier-protein) synthase
  accB (LEUM_0315): Biotin carboxyl carrier protein of acetyl-CoA carboxylase (EC 6.4.1.2)
  fabZ (LEUM_0316): (3R)-hydroxymyristoyl-[acyl carrier protein] dehydratase (EC 4.2.1.-)
  accC (LEUM_0317): Biotin carboxylase of acetyl-CoA carboxylase (EC 6.3.4.14)
  accD (LEUM_0318): Acetyl-coenzyme A carboxyl transferase beta chain (EC 6.4.1.2)
  accA (LEUM_0319): Acetyl-coenzyme A carboxyl transferase alpha chain (EC 6.4.1.2)
